CAV1: innate immunity interactions
Curated in InnateDB. Organism: Homo sapiens.

- ACVRL1 interacts with CAV1 (physical association). coimmunoprecipitation, endothelial cell, microvascular endothelial cell line, PMID 18065769
- CAV1 interacts with DLC1 (physical association). affinity chromatography technology, PMID 16951145; anti bait coimmunoprecipitation, epithelial cell, breast adenocarcinoma cell line, PMID 28130753
- CAV1 interacts with Mir103-2 (transcriptional regulation; Mir103-2 rna, CAV1 rna). enzymatic study, epithelial cell, embryonic kidney cell line, PMID 21654750
- CAV1 physically interacts with CD40 (physical interaction). coimmunoprecipitation, proximal tubule cell, PMID 14665433
- CAV1 physically interacts with CDH1 (physical interaction; CDH1 dna). coimmunoprecipitation, epithelial cell, epidermis, PMID 14706341
- CAV1 physically interacts with TRAF6 (physical interaction). coimmunoprecipitation, brush border epithelial cell, PMID 14665433
- Complex of 3 interactors (physical association). coimmunoprecipitation, monocyte, peripheral blood, PMID 16107720
- EGFR interacts with CAV1 (physical association). affinity chromatography technology, PMID 16407214; pull down, epithelial cell, carcinoma cell line, PMID 16799092; affinity chromatography technology, PMID 9374534; affinity chromatography technology, PMID 19446582; affinity chromatography technology, PMID 12388423; ubiquitin reconstruction, PMID 24658140; affinity chromatography technology, PMID 16799092; anti bait coimmunoprecipitation, PMID 22411794
- LRP6 physically interacts with CAV1 (physical interaction). anti tag coimmunoprecipitation, epithelial cell, cervical cancer cell line, PMID 16890161